Protein: AURKAIP1 (aurora kinase A interacting protein 1)
Species: Homo sapiens
Database: PhosphoSitePlus regulatory sites
Protein type: Cell cycle regulation
UniProt: Q9NWT8

Modified sites with a known effect (1):
- S70 phosphorylation: MLVPRKMsVSPLESW | function: protein stabilization | PMID 17957726
